glucosinolate biosynthesis from pentahomomethionine (MetaCyc pathway; reactions matched in BKMS-react)

- aliphatic desulfoglucosinolate sulfotransferase (EC 2.8.2.38) [Arabidopsis thaliana SOT17, SOT18]: 3'-phosphoadenylyl sulfate + desulfo-7-methylthioheptyl glucosinolate = adenosine-3',5'-bisphosphate + 7-methylthioheptyl glucosinolate
   note: natural substrates
   ids: MetaCyc RXNQT-4332; BRENDA BS407935,BS459147
- aliphatic glucosinolate S-oxygenase (EC 1.14.13.237) [Arabidopsis thaliana FMOGS-OX1, FMOGS-OX2, FMOGS-OX3, FMOGS-OX4, FMOGS-OX5]: 7-methylthioheptyl-glucosinolate + NADPH + H+ + O2 = 7-methylsulfinylheptyl-glucosinolate + NADP+ + H2O
   note: natural substrates
   ids: MetaCyc RXNQT-4337; BRENDA BS440870
- no enzyme assigned: (E)-8-(methylsulfanyl)octanal oxime + dioxygen + reduced [NADPH-hemoprotein reductase] = 1-(methylsulfanyl)-8-aci-nitrooctane + H2O + oxidized [NADPH-hemoprotein reductase]
   note: natural substrates, generic, protein
   ids: MetaCyc RXN-11418
- homomethionine N-monooxygenase (EC 1.14.14.42) [Arabidopsis thaliana CYP79F1, CYP79F2]: L-pentahomomethionine + dioxygen + reduced [NADPH-hemoprotein reductase] = (E)-8-(methylsulfanyl)octanal oxime + CO2 + H2O + oxidized [NADPH-hemoprotein reductase]
   note: natural substrates, generic, protein
   ids: MetaCyc RXNQT-4312
- no enzyme assigned: 1-(methylsulfanyl)-8-aci-nitrooctane + glutathione = (Z)-1-(glutathion-S-yl)-N-hydroxy-omega-(methylsulfanyl)octan-1-imine + H2O
   note: natural substrates
   ids: MetaCyc RXN-11426
- N-hydroxythioamide S-beta-glucosyltransferase (EC 2.4.1.195) [Arabidopsis thaliana UGT74B1]: UDP-alpha-D-glucose + (Z)-omega-(methylsulfanyl)octyl-thiohydroximate = H+ + 7-(methylsulfanyl)heptyl-desulfoglucosinolate + UDP
   note: natural substrates
   ids: MetaCyc RXNQT-4327
- glucosinolate gamma-glutamyl hydrolase (EC 3.4.19.16) [Arabidopsis thaliana GGP1, GGP2, GGP3]: (Z)-1-(glutathion-S-yl)-N-hydroxy-omega-(methylsulfanyl)octan-1-imine + H2O = (Z)-1-(L-cysteinylglycin-S-yl)-N-hydroxy-omega-(methylsulfanyl)octan-1-imine + L-glutamate
   note: natural substrates
   ids: MetaCyc RXN-11434
-  (EC 4.4.1.M2): (Z)-1-(L-cysteinylglycin-S-yl)-N-hydroxy-omega-(methylsulfanyl)octan-1-imine + H2O = (Z)-omega-(methylsulfanyl)octyl-thiohydroximate + L-seryl-glycine
   note: hypothetical reaction involving a C-S lyase. Co-product was not defined.; natural substrates
   ids: MetaCyc RXN-11442
- cysteinylglycine-S-conjugate dipeptidase (EC 3.4.13.23) [Homo sapiens LAP3; Mus musculus Lap3]: (Z)-1-(L-cysteinylglycin-S-yl)-N-hydroxy-omega-(methylsulfanyl)octan-1-imine + H2O = (Z)-1-(L-cystein-S-yl)-N-hydroxy-omega-(methylsulfanyl)octan-1-imine + glycine
   note: natural substrates
   ids: MetaCyc RXN-19590
- cysteine-S-conjugate beta-lyase (EC 4.4.1.13) [Homo sapiens KYAT1, KYAT3; Mus musculus Kyat1, Kyat3; Saccharomyces cerevisiae S288C IRC7, STR3; Escherichia coli K-12 malY, metC; Arabidopsis thaliana At3g57050; Bacillus subtilis subsp. subtilis str. 168 patB, metC]: (Z)-1-(L-cystein-S-yl)-N-hydroxy-omega-(methylsulfanyl)octan-1-imine + H2O = (Z)-omega-(methylsulfanyl)octyl-thiohydroximate + pyruvate + ammonium
   note: natural substrates
   ids: MetaCyc RXNQT-4322
Gene names in square brackets are Swiss-Prot proteins with that EC number.